The Ivermectin (IVM) Family (TC 8.C.5)

Transporter Classification Database family. Class 8: Accessory Factors Involved in Transport; subclass 8.C: Non-ribosomally synthesized toxins that target channels and carriers.

Ivermectin (IVM) is a macrocyclic lactone that exerts antifilarial, antiparasitic, and insecticidal effects on nematodes and insects by acting on L-glutamic acid-gated chloride channels (GluCls). IVM also acts as an allosteric modulator of various other ion channels. The IVM binding site in the Caenorhabditis elegans GluCl was identified by X-ray crystallographic analysis. Fuse et al. 2016 examined the action of IVM on the housefly (Musca domestica) GluCl and gamma-aminobutyric acid (GABA)-gated ion channel (GABACl). For both channels, IVM induced currents by itself, potentiated currents induced by low concentrations of agonists, and inhibited currents induced by high concentrations of agonists. Despite exerting common actions on both types of channels, GluCls were more susceptible to IVM actions than GABACls, indicating that GluCls are the primary target of IVM. Substitution of an amino acid residue in the third transmembrane segment (G312M in GluCls, and G333A and G333M in GABACls) resulted in reduced levels or loss of activation, potentiation, and antagonism of the channels, indicating that these three actions result from the interaction of IVM with amino acid residues in the transmembrane intersubunit crevice (Fuse et al. 2016). Haemonchus contortus Transcriptomic analyses have provided information about ivermectin resistance mechanisms (Reyes-Guerrero et al. 2023).